Pathway figure: Elevated overall metabolic activities of cells in dynamic cultures
Paper: Enhanced metabolic activities for ATP production and elevated metabolic flux via pentose phosphate pathway contribute for better CIK cells expansion. Weiwei Zhang, et al. Cell Prolif. 2019 May;52(3):e12594. PMC6536417, F8

Caption: Elevated overall metabolic activities of cells in dynamic cultures. Upregulated transporters, enzyme activities, or metabolites were indicated with red arrows
